NEDD8-conjugating enzyme Ubc12 (gene UBE2M, UniProt P61081, HMDBP00563, locus 19q13.43); also called NEDD8 carrier protein, NEDD8 protein ligase, Ubiquitin-conjugating enzyme E2 M

Organism: Homo sapiens
Type: enzyme
EC: 2.3.2.34
General function: Involved in ATP binding
Specific function: Accepts the ubiquitin-like protein NEDD8 from the UBA3-NAE1 E1 complex and catalyzes its covalent attachment to other proteins. The specific interaction with the E3 ubiquitin ligase RBX1, but not RBX2, suggests that the RBX1-UBE2M complex neddylates specific target proteins, such as CUL1, CUL2, CUL3 and CUL4. Involved in cell proliferation.
Domains: UQ_con (PF00179)

Reactions
Adenosine triphosphate + NEDD8 + protein lysine = Adenosine monophosphate + Pyrophosphate + protein N-NEDD8yllysine (experimental data)

Associated metabolites
Adenosine monophosphate; Pyrophosphate; Adenosine triphosphate; Phosphate

Pathways
protein neddylation; Ubiquitin mediated proteolysis (map04120)

Gene Ontology
Biological process: positive regulation of neuron apoptotic process; protein neddylation
Function: binding; acid-amino acid ligase activity; ligase activity, forming carbon-nitrogen bonds; atp binding; adenyl ribonucleotide binding; adenyl nucleotide binding; purine nucleoside binding; nucleoside binding; ligase activity; catalytic activity; small conjugating protein ligase activity
Molecular function: ATP binding; ribosomal S6-glutamic acid ligase activity; NEDD8 ligase activity; ubiquitin-protein ligase activity
Process: post-translational protein modification; macromolecule metabolic process; metabolic process; regulation of macromolecule metabolic process; regulation of metabolic process; regulation of biological process; biological regulation; protein modification process; macromolecule modification; regulation of protein metabolic process

References
PMID 15489334, PMID 19608861, PMID 18669648, PMID 9694792, PMID 10207026, PMID 10828074, PMID 19250909, PMID 15361859, PMID 15694336